Pathway figure: Schema of miR-451 regulated YWHAZ pathway
Paper: Expression signatures and roles of microRNAs in inflammatory breast cancer. Yihang Qi, et al. Cancer Cell Int. 2019;19:23. PMC6357482, F2
Automatic matches of the figure's words to Mus musculus gene names (unchecked): Ywhaz, Ctnnb1, Myc

Caption: Schema of miR-451 regulated YWHAZ pathway. miR-451 markedly inhibited expression of β-catenin via YWHAZ and subsequently inhibited downstream gene cyclin D1, c-Myc expression, which leads to paclitaxel resistance. Thus, downregulation of miR-451 is able to upregulate YWHAZ expression so that may reduce paclitaxel resistance in IBC []
